Reaction catalysed:
- an S-substituted L-cysteine + H2O = a thiol + pyruvate + NH4(+)
Rhea reactions: an S-substituted L-cysteine + H2O = a thiol + pyruvate + NH4(+) (RHEA:18121)
Cofactors recorded on its proteins: pyridoxal 5'-phosphate (37)
Pathways recorded on its proteins:
- Amino-acid biosynthesis; L-methionine biosynthesis via de novo pathway; L-homocysteine from L-cystathionine (23)
- Amino-acid degradation; L-kynurenine degradation; kynurenate from L-kynurenine (9)

Swiss-Prot proteins (37 in 30 organisms):
- Arabidopsis thaliana (Mouse-ear cress): At3g57050 (P53780)
- Bacillus subtilis (strain 168): patB (Q08432), metC (O31632)
- Bordetella avium: metC (Q07703)
- Bos taurus (Bovine): KYAT3 (Q0P5G4)
- Corynebacterium glutamicum (Brevibacterium saccharolyticum): metC (Q93QC6)
- Corynebacterium striatum: metC (Q64HC5)
- Coxiella burnetii (strain RSA 493 / Nine Mile phase I): metC (Q83A83)
- Danio rerio (Zebrafish) (Brachydanio rerio): kyat3 (Q7T3E5)
- Dictyostelium discoideum (Social amoeba): ccbl (Q54KM6)
- Escherichia coli (strain K12): malY (P23256), metC (P06721)
- Haemophilus influenzae (strain ATCC 51907 / DSM 11121 / KW20 / Rd): metC (P44527)
- Homo sapiens (Human): KYAT1 (Q16773), KYAT3 (Q6YP21)
- Lactococcus lactis subsp. cremoris (Streptococcus cremoris): metC (P0C2T9)
- Lactococcus lactis subsp. cremoris (strain MG1363): metC (A2RM21)
- Lactococcus lactis subsp. lactis (strain IL1403) (Streptococcus lactis): metC (P0A4K2)
- Mimosa pudica (Sensitive plant): CBL (A0A0M3VI47), U6BYK3
- Mus musculus (Mouse): Kyat1 (Q8BTY1), Kyat3 (Q71RI9)
- Mycobacterium bovis (strain ATCC BAA-935 / AF2122/97): BQ2027_MB2316 (P63503)
- Mycobacterium leprae (strain TN): ML1794 (Q9CBM9)
- Mycobacterium tuberculosis (strain ATCC 25618 / H37Rv): Rv2294 (P9WQ83)
- Mycobacterium tuberculosis (strain CDC 1551 / Oshkosh): MT2351 (P9WQ82)
- Neurospora crassa (strain ATCC 24698 / 74-OR23-1A / CBS 708.71 / DSM 1257 / FGSC 987): met-2 (Q1K8G0)
- Papiliotrema laurentii (Cryptococcus laurentii): P85217
- Rattus norvegicus (Rat): Kyat1 (Q08415), Kyat3 (Q58FK9)
- Rhizobium johnstonii (strain DSM 114642 / LMG 32736 / 3841) (Rhizobium leguminosarum bv. viciae): metC (Q52811)
- Saccharomyces cerevisiae (strain ATCC 204508 / S288c) (Baker's yeast): IRC7 (P43623), STR3 (P53101)
- Salmonella typhimurium (strain LT2 / SGSC1412 / ATCC 700720): metC (P18949)
- Schizosaccharomyces pombe (strain 972 / ATCC 24843) (Fission yeast): cbl1 (O94350)
- Staphylococcus haemolyticus (strain JCSC1435): metC (Q4L332)
- Thermus thermophilus (strain ATCC 27634 / DSM 579 / HB8): TTHA1620 (Q5SHW0)

This is EC 4.4.1.13, cysteine-S-conjugate beta-lyase.
Other names: alkylcysteine lyase; alkyl cysteine lyase; cystathionine beta-lyase; cystine lyase; L-cysteine-S-conjugate thiol-lyase (deaminating); S-alkylcysteinase; S-alkylcysteine lyase; S-alkyl-L-cysteine lyase; S-alkyl-L-cysteine sulfoxide lyase
Class: Lyases (EC 4.-.-.-) > Carbon-sulfur lyases (EC 4.4.-.-) > Carbon-sulfur lyases (EC 4.4.1.-)
Comments:
- A pyridoxal 5'-phosphate protein.
- The enzyme is promiscuous regarding the moiety conjugated to L-cysteine, and can accept both aliphatic and aromatic substitutions.
- The enzyme cleaves a carbon-sulfur bond, releasing a thiol and an unstable enamine product that tautomerizes to an imine form, which undergoes a hydrolytic deamination to form pyruvate and ammonia.
- While bacteria and plants have dedicated enzymes, all of the animal enzymes discovered thus far are bifunctional, most of which also act as aminotransferases.
- Formerly EC 4.4.1.6 and EC 4.4.1.8.
